A KEGG ortholog group

Functional classification:
- KEGG Orthology (KO) > Not Included in Pathway or Brite > Unclassified: signaling and cellular processes > Transport

The ortholog described above: proton-dependent oligopeptide transporter, POT family
KEGG ortholog K03305
Symbol: TC.POT

Genes in model organisms:
- Saccharomyces cerevisiae (budding yeast): PTR2
- Escherichia coli K-12 MG1655: dtpD, dtpA, dtpB, dtpC
- Bacillus subtilis subsp. subtilis 168: dtpT
- Schizosaccharomyces pombe (fission yeast): ptr2

Cross-references:
- COG: COG3104
- TC: 2.A.17
